Curated chemical-gene interactions, Comparative Toxicogenomics Database
Organism: Homo sapiens

Interactions in context:
- the compound inhibits the reaction [Lipopolysaccharides results in increased expression of CXCL8 mRNA] (PMID 14572605)
- the compound inhibits the reaction [Lipopolysaccharides results in increased secretion of CXCL8 protein] (PMID 14572605)
- the compound inhibits the reaction [Peroxynitrous Acid results in increased expression of CXCL8 mRNA] (PMID 14572605)
- the compound inhibits the reaction [Peroxynitrous Acid results in increased expression of CXCL8 protein] (PMID 14572605)
- the compound inhibits the reaction [Lipopolysaccharides affects the localization of and affects the activity of FOS protein] (PMID 14572605)
- the compound inhibits the reaction [Peroxynitrous Acid affects the localization of and affects the activity of FOS protein] (PMID 14572605)
- the compound inhibits the reaction [Lipopolysaccharides affects the localization of and affects the activity of RELA protein] (PMID 14572605)
- the compound inhibits the reaction [Peroxynitrous Acid affects the localization of and affects the activity of RELA protein] (PMID 14572605)

Compound: Selenocysteine (MeSH D017279)
